Pathway figure: Neuroimmune communication in inflammation
Paper: Organ System Crosstalk in Cardiometabolic Disease in the Age of Multimorbidity. Yumiko Oishi, et al. Front Cardiovasc Med. 2020;7:64. PMC7198858, F5

Caption: Neuroimmune communication in inflammation. Afferent neurons monitor peripheral immune status by sensing PAMPs, such as LPS; DAMPs, such as ATP; and cytokines, such as TNF-α and IL-1β (). Efferent nerves release neurotransmitters, such as noradrenaline and acetylcholine (ACh), which directly or indirectly activate a variety of immune cells, including macrophages, dendritic cells, and lymphocytes. Within the best-studied circuit of neuroimmune communication, the cholinergic anti-inflammatory pathway, inflammation in the periphery is detected by afferent vagal neurons. The information is processed in the brainstem, initiating the efferent arm of anti-inflammatory pathway. Within the spleen, noradrenaline released from efferent nerves activates β2-adrenergic receptors on choline acetyltransferase-expressing T cells. The affected T cells in turn release ACh, which suppresses TNF-α production in nicotinic α7-nicotinic receptor-expressing macrophages, in part by inhibiting NF-κB signaling (, ). Other stimuli that also activate the anti-inflammatory pathway includes PI3 kinase activation within inulin-expressing neurons ().
